Mannose type O-glycan biosynthesis
KEGG reference pathway map00515
Class: Metabolism > Glycan biosynthesis and metabolism

Biosynthesis of mammalian O-mannosyl glycans is initiated by the transfer of mannose from mannose-P-Dol to serine or threonine residue, followed by extensions with N-acetylglucosamine (GlcNAc) and galactose (Gal) to generate core M1, M2 and M3 glycans. Core M1 and M2 glycans can then be further attached by fucose residues, sialic acid terminals and sulfatded glucuroinc acid terminals. Core M3 glycan is involved in the synthesis of alpha-dystroglycan, a heavily glycosylated protein found in muscle and brain tissues. Core M3 glycan contains a tandem repeat of ribitol 5-phosphate (Rbo5P) and -alpha3-GlcA-beta3-Xyl- repeating structures. Defects of genes encoding core glycans and modified core M3 glycans are associated with various congenital diseases, such as muscular dystrophies caused by reduced O-mannosylation of alpha-dystroglycan in skeletal muscles.

O-glycan biosynthesis, mannose type (core M3) (module M00872)
Step 1: Dolichyl phosphate D-mannose + [Protein]-L-serine => (Man)1 (Ser/Thr)1. Reaction R07620: Dolichyl phosphate D-mannose + [Protein]-L-serine <=> Dolichyl phosphate + G13027 [EC 2.4.1.109]. Catalysed by dolichyl-phosphate-mannose-protein mannosyltransferase (POMT, pmt, K00728). Genes: human POMT1, POMT2; budding yeast PMT2, PMT5, PMT1, PMT7, PMT6, PMT4, PMT3.
Step 2: (Man)1 (Ser/Thr)1 => (GlcNAc)1 (Man)1 (Ser/Thr)1. Reaction R11407: UDP-N-acetyl-D-glucosamine + G13027 <=> UDP + G13087 [EC 2.4.1.312]. Catalysed by protein O-mannose beta-1,4-N-acetylglucosaminyltransferase (POMGNT2, GTDC2, K18207). Genes: human POMGNT2.
Step 3: (GlcNAc)1 (Man)1 (Ser/Thr)1 => O-mannose core M3. Reaction R12292: G13087 + UDP-N-acetyl-D-galactosamine <=> O-mannose core M3 + UDP [EC 2.4.1.313]. Catalysed by beta-1,3-N-acetylgalactosaminyltransferase 2 (B3GALNT2, K09654). Genes: human B3GALNT2.
Step 4: O-mannose core M3 => Phospho-core M3. Reaction R12293: O-mannose core M3 + ATP <=> Phospho-core M3 + ADP [EC 2.7.1.183]. Catalysed by glycoprotein-mannosyl O6-kinase (SGK196, K17547). Genes: human POMK.
Step 5: New starting compound: CTP + D-Ribitol 5-phosphate => CDP-ribitol. Reaction R02921: CTP + D-Ribitol 5-phosphate <=> Diphosphate + CDP-ribitol [EC 2.7.7.40]. Catalysed by D-ribitol-5-phosphate cytidylyltransferase (ISPD, K21031). Genes: human CRPPA.
Step 6: CDP-ribitol + Phospho-core M3 => (GalNAc)1 (GlcNAc)1 (Man)1 (Rib-ol)1 (P)2 (Ser/Thr)1. Reaction R12294: Phospho-core M3 + CDP-ribitol <=> G13093 + CMP [EC 2.7.8.-]. Catalysed by fukutin (FKTN, K19872). Genes: human FKTN.
Step 7: (GalNAc)1 (GlcNAc)1 (Man)1 (Rib-ol)1 (P)2 (Ser/Thr)1 => (GalNAc)1 (GlcNAc)1 (Man)1 (Rib-ol)2 (P)3 (Ser/Thr)1. Reaction R12295: G13093 + CDP-ribitol <=> G13094 + CMP [EC 2.7.8.-]. Catalysed by fukutin-related protein (FKRP, K19873). Genes: human FKRP.
Step 8: (GalNAc)1 (GlcNAc)1 (Man)1 (Rib-ol)2 (P)3 (Ser/Thr)1 => (GalNAc)1 (GlcNAc)1 (Man)1 (Rib-ol)2 (Xyl)1 (P)3 (Ser/Thr)1. Reaction R12244: UDP-D-xylose + G13094 <=> UDP + G13095 [EC 2.4.2.61]. Catalysed by alpha-dystroglycan beta1,4-xylosyltransferase (TMEM5, RXYLT1, K21052). Genes: human RXYLT1.
Step 9: (GalNAc)1 (GlcNAc)1 (Man)1 (Rib-ol)2 (Xyl)1 (P)3 (Ser/Thr)1 => (GalNAc)1 (GlcA)1 (GlcNAc)1 (Man)1 (Rib-ol)2 (Xyl)1 (P)3 (Ser/Thr)1. Reaction R12296: G13095 + UDP-D-glucuronate <=> G13096 + UDP [EC 2.4.1.-]. Catalysed by beta-1,4-glucuronyltransferase 1 (B4GAT1, K21032). Genes: human B4GAT1.
Step 10: (GalNAc)1 (GlcA)1 (GlcNAc)1 (Man)1 (Rib-ol)2 (Xyl)1 (P)3 (Ser/Thr)1 => (GalNAc)1 (GlcA)1 (GlcNAc)1 (Man)1 (Rib-ol)2 (Xyl)2 (P)3 (Ser/Thr)1. Reaction R12297: G13096 + UDP-D-xylose <=> G13097 + UDP [EC 2.4.2.-]. Catalysed by glycosyltransferase-like protein LARGE (LARGE, K09668). Genes: human LARGE2, LARGE1.
Step 11: (GalNAc)1 (GlcA)1 (GlcNAc)1 (Man)1 (Rib-ol)2 (Xyl)2 (P)3 (Ser/Thr)1 => (GalNAc)1 (GlcA)2 (GlcNAc)1 (Man)1 (Rib-ol)2 (Xyl)2 (P)3 (Ser/Thr)1. Reaction R12298: G13097 + UDP-D-glucuronate <=> G13098 + UDP [EC 2.4.1.-]. Catalysed by glycosyltransferase-like protein LARGE (LARGE, K09668). Genes: human LARGE2, LARGE1.

Further reactions
  (Man)1 (Ser/Thr)1 => (GlcNAc)1 (Man)1 (Ser/Thr)1. Reaction R07619: UDP-N-acetyl-D-glucosamine + G13027 <=> UDP + G13026 [EC 2.4.1.-]. Catalysed by beta-1,2-N-acetylglucosaminyltransferase (POMGNT1, K09666). Genes: human POMGNT1.
  (GlcNAc)1 (Man)1 (Ser/Thr)1 => (GlcNAc)2 (Man)1 (Ser/Thr)1. Reaction R07621: UDP-N-acetyl-D-glucosamine + G13026 <=> UDP + G13028 [EC 2.4.1.-]. Catalysed by mannosyl alpha-1,6-glycoprotein beta-1,6-N-acetyl-glucosaminyltransferase, isozyme B (MGAT5B, K09661). Genes: human MGAT5B.

Other orthologs on the map
  galactosylgalactosylxylosylprotein 3-beta-glucuronosyltransferase 1 (B3GAT1, K00735) [EC 2.4.1.135]: human B3GAT1
  N-acetyllactosaminide alpha-2,3-sialyltransferase (sialyltransferase 6) (ST3GAL3, K00781) [EC 2.4.3.6]: human ST3GAL3
  4-galactosyl-N-acetylglucosaminide 3-alpha-L-fucosyltransferase (FUT9, K03663) [EC 2.4.1.152]: human FUT9
  galactoside alpha-1,3-fucosyltransferase 4 (FUT4, K07632) [EC 2.4.1.-]: human FUT4
  beta-1,4-galactosyltransferase 1 (B4GALT1, K07966) [EC 2.4.1.22, 2.4.1.90, 2.4.1.38, 2.4.1.-]: human B4GALT1
  beta-1,4-galactosyltransferase 2 (B4GALT2, K07967) [EC 2.4.1.22, 2.4.1.90, 2.4.1.38, 2.4.1.-]: human B4GALT2
  beta-1,4-galactosyltransferase 3 (B4GALT3, K07968) [EC 2.4.1.90, 2.4.1.38, 2.4.1.-]: human B4GALT3
  carbohydrate 3-sulfotransferase 10 (CHST10, K09674) [EC 2.8.2.-]: human CHST10
  galactosylgalactosylxylosylprotein 3-beta-glucuronosyltransferase 2 (B3GAT2, K10157) [EC 2.4.1.135]: human B3GAT2

Other compounds on the map
  (Gal)1 (GlcA)1 (GlcNAc)1 (Man)1 (Ser/Thr)1 (G13082)
  (Gal)2 (GlcA)1 (GlcNAc)2 (Man)1 (Ser/Thr)1 (G13083)
  O-Mannose core M1 (G13084)
  (Gal)1 (GlcNAc)1 (Man)1 (Neu5Ac)1 (Ser/Thr)1 (G13085)
  O-Mannose core M2 (G13086)
  (Gal)1 (GlcA)1 (GlcNAc)1 (Man)1 (S)1 (Ser/Thr)1 (G13088)
  (Gal)2 (GlcA)1 (GlcNAc)2 (Man)1 (S)1 (Ser/Thr)1 (G13089)
  (Gal)2 (GlcNAc)2 (Man)1 (Neu5Ac)2 (Ser/Thr)1 (G13090)
  (GalNAc)1 (GlcA)2 (GlcNAc)1 (Man)1 (Rib-ol)2 (Xyl)2 (*)1 (P)3 (Ser/Thr)1 (G13099)
  (Gal)1 (GlcNAc)1 (LFuc)1 (Man)1 (Ser/Thr)1 (G13100)

Modules
  O-glycan biosynthesis, mannose type (core M3) (M00872)

Network elements (human)
  Mannose type O-glycan biosynthesis, POMT to POMK (N00627)
  Mannose type O-glycan biosynthesis, Rib-ol-5P to CDP-Rib-ol (N00698)
  Mannose type O-glycan biosynthesis, FKTN to LARGE (N00699)

Related pathways
  N-Glycan biosynthesis (map00510)

Cross-references
  GO: 0035269

References
  Praissman JL and Wells L. Mammalian O-mannosylation pathway: glycan structures, enzymes, and protein substrates. Biochemistry 53:3066-78 (2014) doi:10.1021/bi500153y
  Stalnaker SH et al. Mammalian O-mannosylation: unsolved questions of structure/function. Curr Opin Struct Biol 21:603-9 (2011) doi:10.1016/j.sbi.2011.09.001
  Kanagawa M et al. Identification of a Post-translational Modification with Ribitol-Phosphate and Its Defect in Muscular Dystrophy. Cell Rep 14:2209-23 (2016) doi:10.1016/j.celrep.2016.02.017
  Manya H et al. The Muscular Dystrophy Gene TMEM5 Encodes a Ribitol beta1,4-Xylosyltransferase Required for the Functional Glycosylation of Dystroglycan. J Biol Chem 291:24618-24627 (2016) doi:10.1074/jbc.M116.751917
  PubMed ids linked to this entry: 21945038, 24786756, 26923585, 27733679
